Etodolac Action Pathway
Source: PathBank, through Pathway Commons. Organism: Homo sapiens.
Genes (29): AKR1C3, ALOX12, ALOX12B, ALOX15, ALOX15B, ALOX5, CBR1, CYP2B6, CYP2C8, CYP2E1, CYP2J2, CYP2U1, CYP4A11, CYP4F2, CYP4F3, CYP4F8, EPHX2, GGT1, GPX1, LTA4H, LTC4S, PLA2G4B, PRXL2B, PTGDS, PTGES, PTGIS, PTGS1, PTGS2, TBXAS1
Small molecules (65): (5Z,11Z,14Z)-8,9-dihydroxyicosatrienoic acid; (5Z,8Z,11Z)-14,15-dihydroxyicosatrienoic acid; (5Z,8Z,14Z)-11,12-dihydroxyicosatrienoic acid; 1-myristoyl-sn-glycero-3-phosphocholine; 11,12,15-THETA; 11,12-EET; 11,14,15-trihydroxy-(5Z,8Z,12E)-icosatrienoic acid; 11-dehydro-thromboxane B2; 11-epi-prostaglandin F2alpha; 11H-14,15-EETA; 12(R)-HETE; 12(R)-HPETE; 12(S)-HETE; 12(S)-HPETE; 12-dehydro-leukotriene B4; 12-oxo-ETE; 13,14-dihydro-Delta(12)-prostaglandin J2; 14,15-EET; 15(S)-HETE; 15(S)-HPETE; 15-deoxy-Delta(12,14)-prostaglandin J2; 15H-11,12-EETA; 16(R)-HETE; 19(S)-HETE; 2,3-dinor-8-epi-prostaglandin F1alpha; 2,3-dinor-8-epi-prostaglandin F2alpha; 20-HETE; 20-hydroxy-20-oxoleukotriene B4; 20-hydroxy-leukotriene B4; 5(S)-HETE; 5,6-DHET; 5,6-EET; 5,6-Ep-15S-HETE; 5-HPETE; 5-oxo-ETE; 6-oxoprostaglandin E1; 6-oxoprostaglandin F1alpha; 8(S)-HETE; 8(S)-HPETE; 8,9-EET; 8beta-prostane; L-glutamic acid; Lecithin; PC(14:0/20:4(5Z,8Z,11Z,14Z)); arachidonic acid; dioxygen; glutathione; glutathione disulfide; leukotriene A4; leukotriene B4; leukotriene C4; leukotriene D4; prostaglandin A2; prostaglandin B2; prostaglandin C2; prostaglandin D2; prostaglandin E2; prostaglandin F2alpha; prostaglandin G2; prostaglandin H2; prostaglandin I2; prostaglandin J2; thromboxane A2; thromboxane B2; water
These relations were computed from reaction records, so a cited paper may support only one of the underlying steps.

Network:
- ALOX15 catalyses a step that precedes the step catalysed by GPX1 [PMID 1662607, 2217179, 2318885, 2377602, 2501828, 6816802 and 6 more].
- ALOX5 catalyses a step that precedes the step catalysed by GPX1 [PMID 3006030, 3118366, 3164719, 6816802, 8428933, 10549853 and 3 more]; LTA4H [PMID 1897988, 2995393, 3006030, 3118366, 3164719, 6322165 and 13 more].
- PLA2G4B catalyses a step that precedes the step catalysed by ALOX12, ALOX15, ALOX15B, ALOX5.
- PTGDS catalyses a step that precedes the step catalysed by AKR1C3 [PMID 8093029].
- PTGS1 catalyses a step that precedes the step catalysed by PTGES [PMID 1907252, 10922363, 11847219, 14511332]; PTGIS [PMID 1380156, 1907252, 2120373, 2491846, 4514999, 7947975 and 4 more]; PTGS2 [PMID 1380156, 4514999, 4521806, 4776443, 7947975, 9139685 and 9 more]; TBXAS1 [PMID 945611, 1380156, 1907252, 4514999, 7925341, 7947975 and 4 more].
- PTGS2 catalyses a step that precedes the step catalysed by PTGES [PMID 1907252, 10922363, 11847219, 14511332, 16373578]; PTGIS [PMID 1380156, 1907252, 2120373, 2491846, 4514999, 7947975 and 5 more]; PTGS1 [PMID 1380156, 4514999, 4521806, 4776443, 7947975, 9139685]; TBXAS1 [PMID 945611, 1380156, 4514999, 7925341, 7947975, 9139685 and 4 more].
- 5-HPETE is consumed under control of ALOX5, GPX1.
- Each of Lecithin, PC(14:0/20:4(5Z,8Z,11Z,14Z)), 1-myristoyl-sn-glycero-3-phosphocholine is consumed under control of PLA2G4B.
- 11,12-EET is consumed under control of EPHX2.
- dioxygen is consumed under control of CYP2U1, CYP4A11, CYP4F8.
- prostaglandin E2 is consumed under control of CBR1 [PMID 7005231, 18493841].
- prostaglandin H2 is consumed under control of PRXL2B [PMID 18006499, 20950588]; PTGDS [PMID 20667974]; PTGES [PMID 10922363, 12835322, 18682561]; PTGIS [PMID 15115769, 17641676]; TBXAS1 [PMID 7925341, 11297515, 11465543, 18264100].
- prostaglandin D2 is consumed under control of AKR1C3 [PMID 3862115, 15047184, 19010312, 19997560, 20036328].
- 15(S)-HPETE is consumed under control of CYP2C8; GPX1 [PMID 2501828].
- leukotriene B4 is consumed under control of CYP4F2 [PMID 9539102, 9799565].
- leukotriene A4 is consumed under control of LTA4H [PMID 2995393, 6490615]; LTC4S [PMID 7937884, 8052639].
- arachidonic acid is consumed under control of ALOX12B [PMID 30258081]; ALOX12 [PMID 17027136]; ALOX15B, CYP2E1, CYP2J2, CYP2U1, CYP4F8, PLA2G4B; ALOX15 [PMID 8305483, 23872364]; ALOX5 [PMID 18295198, 18951527, 30258081]; CYP2B6, CYP2C8 [PMID 12675279]; CYP4A11, CYP4F3 [PMID 30259074]; PTGS1 [PMID 9266823, 10718109, 12538810, 12545150, 16141368, 20933508]; PTGS2 [PMID 8621535, 9266823, 10718109, 12538810, 18297109, 21857970 and 1 more].
- glutathione is consumed under control of GPX1 [PMID 10833429, 10919671, 12398934, 12829378, 23152058, 25047527]; LTC4S.
- leukotriene C4 is consumed under control of GGT1 [PMID 6122208, 21447318].
- prostaglandin G2 is consumed under control of PTGS1, PTGS2 [PMID 1380156, 4514999, 7947975, 9139685].
- Each of 11H-14,15-EETA, 15H-11,12-EETA is consumed under control of CYP2C8.
- Each of 14,15-EET, 5,6-EET, 8,9-EET is consumed under control of EPHX2 [PMID 12468260, 15096040].
- 5-HPETE is used to produce 5(S)-HETE, glutathione disulfide, leukotriene A4.
- Each of Lecithin, PC(14:0/20:4(5Z,8Z,11Z,14Z)) is used to produce 1-myristoyl-sn-glycero-3-phosphocholine, arachidonic acid.
- 11,12-EET is used to produce (5Z,8Z,14Z)-11,12-dihydroxyicosatrienoic acid.
- dioxygen is used to produce 20-HETE, water.
- prostaglandin E2 is used to produce prostaglandin F2alpha [PMID 7005231, 18493841]; prostaglandin A2 [PMID 2717650, 5903721].
- prostaglandin I2 is used to produce 6-oxoprostaglandin F1alpha [PMID 15115769].
- prostaglandin H2 is used to produce prostaglandin E2 [PMID 10922363, 12835322, 18682561]; prostaglandin I2 [PMID 15115769, 17641676]; prostaglandin F2alpha [PMID 10622721, 14979715, 16475787, 18006499, 20950588]; prostaglandin D2 [PMID 11672424, 12627223, 20667974]; thromboxane A2 [PMID 7925341, 11465543].
- prostaglandin D2 is used to produce prostaglandin J2 [PMID 11907120]; 11-epi-prostaglandin F2alpha [PMID 3862115, 15047184].
- 12(S)-HPETE is used to produce 12(S)-HETE [PMID 6816802, 8428933, 11115402]; 12-oxo-ETE.
- thromboxane A2 is used to produce thromboxane B2 [PMID 1059088, 11297515].
- 15(S)-HPETE is used to produce 15(S)-HETE [PMID 2501828]; 11H-14,15-EETA, 15H-11,12-EETA, 5,6-Ep-15S-HETE, glutathione disulfide.
- 20-hydroxy-leukotriene B4 is used to produce 20-hydroxy-20-oxoleukotriene B4.
- leukotriene B4 is used to produce 20-hydroxy-leukotriene B4 [PMID 9539102, 9799565]; 12-dehydro-leukotriene B4 [PMID 8394361, 8576264, 9461497].
- leukotriene A4 is used to produce leukotriene B4 [PMID 2995393, 6490615]; leukotriene C4 [PMID 7937884, 8052639].
- arachidonic acid is used to produce 11,12-EET, 12(R)-HPETE, 12(S)-HPETE, 14,15-EET, 15(S)-HPETE, 16(R)-HETE, 19(S)-HETE, 20-HETE, 5,6-EET, 5-HPETE, 8(S)-HPETE, 8,9-EET, 8beta-prostane, Lecithin, PC(14:0/20:4(5Z,8Z,11Z,14Z)), prostaglandin G2, water.
- glutathione is used to produce 15(S)-HETE, 5(S)-HETE, glutathione disulfide, leukotriene C4.
- leukotriene C4 is used to produce L-glutamic acid; leukotriene D4 [PMID 6122208, 21447318].
- prostaglandin J2 is used to produce 13,14-dihydro-Delta(12)-prostaglandin J2 [PMID 11907120].
- prostaglandin C2 is used to produce prostaglandin B2 [PMID 234423, 11301410].
- prostaglandin G2 is used to produce prostaglandin H2 [PMID 1380156, 4514999, 7947975, 9139685].
- prostaglandin A2 is used to produce prostaglandin C2 [PMID 234423, 11301410].
- 13,14-dihydro-Delta(12)-prostaglandin J2 is used to produce 15-deoxy-Delta(12,14)-prostaglandin J2 [PMID 11907120].
- 6-oxoprostaglandin F1alpha is used to produce 6-oxoprostaglandin E1.
- 5(S)-HETE is used to produce 5-oxo-ETE [PMID 1326548].
- thromboxane B2 is used to produce 11-dehydro-thromboxane B2 [PMID 3461463, 3823488, 8200461].
- 8beta-prostane is used to produce 2,3-dinor-8-epi-prostaglandin F1alpha, 2,3-dinor-8-epi-prostaglandin F2alpha.
- 11H-14,15-EETA is used to produce 11,14,15-trihydroxy-(5Z,8Z,12E)-icosatrienoic acid.
- 12(R)-HPETE is used to produce 12(R)-HETE [PMID 6816802, 8428933, 11115402].
- 14,15-EET is used to produce (5Z,8Z,11Z)-14,15-dihydroxyicosatrienoic acid [PMID 12468260, 15096040].
- 15H-11,12-EETA is used to produce 11,12,15-THETA.
- 5,6-EET is used to produce 5,6-DHET [PMID 12468260, 15096040].
- 8(S)-HPETE is used to produce 8(S)-HETE.
- 8,9-EET is used to produce (5Z,11Z,14Z)-8,9-dihydroxyicosatrienoic acid [PMID 12468260, 15096040].
- 5,6-Ep-15S-HETE is used to produce leukotriene A4.
- 1-myristoyl-sn-glycero-3-phosphocholine is used to produce Lecithin, PC(14:0/20:4(5Z,8Z,11Z,14Z)).
- AKR1C3 controls production of 11-epi-prostaglandin F2alpha [PMID 3862115, 15047184].
- ALOX12 controls production of 12(S)-HPETE [PMID 2217179, 2318885, 2377602, 8334154].
- ALOX12B controls production of 12(R)-HPETE [PMID 9618483].
- ALOX15 controls production of 15(S)-HPETE [PMID 1662607, 8334154, 11839751, 17662651, 18570379].
- ALOX15B controls production of 8(S)-HPETE.
- ALOX5 controls production of 5-HPETE; leukotriene A4 [PMID 3006030, 3118366, 3164719].
- CBR1 controls production of prostaglandin F2alpha [PMID 7005231, 18493841].
- CYP2B6 controls production of 11,12-EET [PMID 8651708]; 14,15-EET, 5,6-EET, 8,9-EET [PMID 8631948, 8651708, 8913342, 11451964].
- CYP2C8 controls production of 11,12,15-THETA, 11,14,15-trihydroxy-(5Z,8Z,12E)-icosatrienoic acid, 11H-14,15-EETA, 15H-11,12-EETA, 16(R)-HETE.
- Each of CYP2E1, CYP2J2 controls production of 19(S)-HETE.
- CYP2U1 controls production of 19(S)-HETE, water; 20-HETE [PMID 9618440, 12432928, 14660610, 15258110, 15611369].
- CYP4A11 controls production of water; 20-HETE [PMID 9618440, 12432928, 14660610, 15258110, 15611369, 30259074].
- CYP4F2 controls production of 20-hydroxy-leukotriene B4 [PMID 9539102, 9799565].
- CYP4F3 controls production of 20-HETE [PMID 30259074].
- CYP4F8 controls production of 20-HETE, water.
- EPHX2 controls production of (5Z,11Z,14Z)-8,9-dihydroxyicosatrienoic acid, (5Z,8Z,11Z)-14,15-dihydroxyicosatrienoic acid, (5Z,8Z,14Z)-11,12-dihydroxyicosatrienoic acid, 5,6-DHET [PMID 12468260, 15096040].
- GGT1 controls production of L-glutamic acid; leukotriene D4 [PMID 6122208, 21447318].
- GPX1 controls production of 15(S)-HETE [PMID 2501828]; glutathione disulfide; 5(S)-HETE [PMID 6816802, 8428933, 10549853, 11115402].
- LTA4H controls production of leukotriene B4 [PMID 2827578, 2995393, 6490615, 17371808, 20840853].
- LTC4S controls production of leukotriene C4 [PMID 7937884, 8052639, 10666225].
- PLA2G4B controls production of 1-myristoyl-sn-glycero-3-phosphocholine, Lecithin, PC(14:0/20:4(5Z,8Z,11Z,14Z)), arachidonic acid.
- PRXL2B controls production of prostaglandin F2alpha [PMID 18006499, 20950588].
- PTGDS controls production of prostaglandin D2 [PMID 20667974].
- PTGES controls production of prostaglandin E2 [PMID 10922363, 12835322, 17369862, 18682561, 19428335, 20042640].
- PTGIS controls production of prostaglandin I2 [PMID 15115769, 17641676].
- Each of PTGS1, PTGS2 controls production of prostaglandin H2 [PMID 1380156, 4514999, 7947975, 9139685]; prostaglandin G2 [PMID 4521806, 4776443].
- TBXAS1 controls production of thromboxane A2 [PMID 7925341, 11465543].
- Each of 5-HPETE, 15(S)-HPETE, leukotriene A4 reacts with glutathione.
- dioxygen reacts with arachidonic acid.
- arachidonic acid reacts with 1-myristoyl-sn-glycero-3-phosphocholine.